A human signalling or metabolic network element (an asterisk marks a variant)

## Definition
Rotenone -| CxI -> Q

## Steps
(1) Rotenone inhibits CxI (MT-ND1+MT-ND2+MT-ND3+MT-ND4+MT-ND5+MT-ND6+NDUFS1+NDUFS2+NDUFS3+NDUFS4+NDUFS5+NDUFS6+NDUFS7+NDUFS8+NDUFV1+NDUFV2+NDUFV3+NDUFA1+NDUFA2+NDUFA3+COXFA4+NDUFA5+NDUFA6+NDUFA7+NDUFA8+NDUFA9+NDUFA10+NDUFAB1+NDUFA11+NDUFA12+NDUFA13+NDUFB1+NDUFB2+NDUFB3+NDUFB4+NDUFB5+NDUFB6+NDUFB7+NDUFB8+NDUFB9+NDUFB10+NDUFB11+NDUFC1+NDUFC2).
(2) CxI leads to Q (Ubiquinone).

## Perturbants
- C07593 (Rotenone)  Rotenone

## Metabolites
- Ubiquinone (C00399)

## Genes
- ND1; NADH dehydrogenase, subunit 1 (complex I) (GeneID 4535)
- ND2; MTND2 (GeneID 4536)
- ND3; NADH dehydrogenase, subunit 3 (complex I) (GeneID 4537)
- ND4; NADH dehydrogenase, subunit 4 (complex I) (GeneID 4538)
- ND5; NADH dehydrogenase, subunit 5 (complex I) (GeneID 4540)
- ND6; NADH dehydrogenase, subunit 6 (complex I) (GeneID 4541)
- NDUFS1; NADH:ubiquinone oxidoreductase core subunit S1 (GeneID 4719)
- NDUFS2; NADH:ubiquinone oxidoreductase core subunit S2 (GeneID 4720)
- NDUFS3; NADH:ubiquinone oxidoreductase core subunit S3 (GeneID 4722)
- NDUFS4; NADH:ubiquinone oxidoreductase subunit S4 (GeneID 4724)
- NDUFS5; NADH:ubiquinone oxidoreductase subunit S5 (GeneID 4725)
- NDUFS6; NADH:ubiquinone oxidoreductase subunit S6 (GeneID 4726)
- NDUFS7; NADH:ubiquinone oxidoreductase core subunit S7 (GeneID 374291)
- NDUFS8; NADH:ubiquinone oxidoreductase core subunit S8 (GeneID 4728)
- NDUFV1; NADH:ubiquinone oxidoreductase core subunit V1 (GeneID 4723)
- NDUFV2; NADH:ubiquinone oxidoreductase core subunit V2 (GeneID 4729)
- NDUFV3; NADH:ubiquinone oxidoreductase subunit V3 (GeneID 4731)
- NDUFA1; NADH:ubiquinone oxidoreductase subunit A1 (GeneID 4694)
- NDUFA2; NADH:ubiquinone oxidoreductase subunit A2 (GeneID 4695)
- NDUFA3; NADH:ubiquinone oxidoreductase subunit A3 (GeneID 4696)
- NDUFA4; NDUFA4 mitochondrial complex associated (GeneID 4697)
- NDUFA5; NADH:ubiquinone oxidoreductase subunit A5 (GeneID 4698)
- NDUFA6; NADH:ubiquinone oxidoreductase subunit A6 (GeneID 4700)
- NDUFA7; NADH:ubiquinone oxidoreductase subunit A7 (GeneID 4701)
- NDUFA8; NADH:ubiquinone oxidoreductase subunit A8 (GeneID 4702)
- NDUFA9; NADH:ubiquinone oxidoreductase subunit A9 (GeneID 4704)
- NDUFA10; NADH:ubiquinone oxidoreductase subunit A10 (GeneID 4705)
- NDUFAB1; NADH:ubiquinone oxidoreductase subunit AB1 (GeneID 4706)
- NDUFA11; NADH:ubiquinone oxidoreductase subunit A11 (GeneID 126328)
- NDUFA12; NADH:ubiquinone oxidoreductase subunit A12 (GeneID 55967)
- NDUFA13; NADH:ubiquinone oxidoreductase subunit A13 (GeneID 51079)
- NDUFB1; NADH:ubiquinone oxidoreductase subunit B1 (GeneID 4707)
- NDUFB2; NADH:ubiquinone oxidoreductase subunit B2 (GeneID 4708)
- NDUFB3; NADH:ubiquinone oxidoreductase subunit B3 (GeneID 4709)
- NDUFB4; NADH:ubiquinone oxidoreductase subunit B4 (GeneID 4710)
- NDUFB5; NADH:ubiquinone oxidoreductase subunit B5 (GeneID 4711)
- NDUFB6; NADH:ubiquinone oxidoreductase subunit B6 (GeneID 4712)
- NDUFB7; NADH:ubiquinone oxidoreductase subunit B7 (GeneID 4713)
- NDUFB8; NADH:ubiquinone oxidoreductase subunit B8 (GeneID 4714)
- NDUFB9; NADH:ubiquinone oxidoreductase subunit B9 (GeneID 4715)
- NDUFB10; NADH:ubiquinone oxidoreductase subunit B10 (GeneID 4716)
- NDUFB11; NADH:ubiquinone oxidoreductase subunit B11 (GeneID 54539)
- NDUFC1; NADH:ubiquinone oxidoreductase subunit C1 (GeneID 4717)
- NDUFC2; NADH:ubiquinone oxidoreductase subunit C2 (GeneID 4718)

Name of this network: Rotenone to electron transfer in Complex I
KEGG network element N01045, Homo sapiens
Type: Env factor

## Network maps
- Parkinson disease (nt06463)
- Pathways of neurodegeneration (nt06466)

## Pathways
- Parkinson disease (hsa05012)

## Diseases
- Parkinson disease (H00057)

## References
- Franco-Iborra S et al. The Parkinson Disease Mitochondrial Hypothesis: Where Are We at? Neuroscientist 22:266-77 (2016) doi:10.1177/1073858415574600
- Betarbet R et al. Chronic systemic pesticide exposure reproduces features of Parkinson's disease. Nat Neurosci 3:1301-6 (2000) doi:10.1038/81834
- Bose A and Beal MF. Mitochondrial dysfunction in Parkinson's disease. J Neurochem 139 Suppl 1:216-231 (2016) doi:10.1111/jnc.13731
